Source: MetaCyc pathway diagram

Processes:
1. A + H2O + (indol-3-yl)acetate => A(H2) + 2-oxoindole-3-acetate
   catalysed by: indole-3-acetic acid oxidase
2. 2-oxoindole-3-acetate => DiOxIAA
3. DiOxIAA + a glucosylated D-glucose acceptor => a non glucosylated D-glucose acceptor + dioxindole-3-acetyl-3-O-beta-glucose
4. (indol-3-yl)acetate + ATP + asp => AMP + diphosphate + IAA-Asp + H+
   catalysed by: indole-3-acetyl amido synthetase; indole-3-acetyl-amido synthetase
5. IAA-Asp => 2-oxindole-3-acetyl-L-aspartate

This is the pathway indole-3-acetate inactivation VII

Identifier: PWY-5811
